Curated chemical-gene interactions, Comparative Toxicogenomics Database
Organism: organism not stated

The compound binds to protein:
- OPRL1 (PMID 20359694)

Compound: Nociceptin (MeSH D000097629)
